Pathway figure: Nonhuman primate kidney transcriptome in fetal development
Paper: The nonhuman primate kidney transcriptome in fetal development. Kimberly D Spradling-Reeves, et al. J Med Primatol. ;47(3):157-171. PMC5963710, F7
Possible Homo sapiens genes, matched automatically to the figure's text: PSEN1, NLK, MYC, APC, GSK3B, DVL1, SMAD4, SMAD3, WIF1, CER1, BTRC, SKP1, CUL1, RBX1, SIAH1, DAAM1, ROCK2, RHOA, PPARG, LRP6, LRP5, LEP

Caption: Genes that are differentially expressed and included in cluster 1, which are up-regulated from 60DG to adult, are denoted by red boxes; genes that are differentially expressed and included in cluster 2, which are down-regulated from 60DG to adult, are denoted by green boxes; genes that are differentially expressed and gene splice variants or gene family members are found in cluster 1 and cluster 2 are denoted by blue boxes; genes that are not differentially expressed are denoted by gray boxes with black lines; and genes that were not detected on the array are denoted by black boxes with white font. This pathway was modified from the original KEGG pathway by adding color annotation. For 60d, n=3, 1 male, 2 undetermined; for 90d – Adult, n=3 males per group.
